Regulon: ScrR regulon
Organism: Ralstonia solanacearum GMI1000
Source: RegPrecise 3
Regulator type: Transcription factor
Regulation mode: repressor
Size: 5 genes in 2 operons
Method: comparative genomics reconstruction; positions are relative to the first gene's start codon
Biological process: Sucrose utilization
Effector: Sucrose-6-phosphate
Regulator family: LacI
Regulator locus tag: RSp1286
Regulog: ScrR - Ralstonia

Regulated operons:
- scrR. Site: GCATGGTATCGATCCCACAA at 7 (score 6.3). Genes: scrR (RSp1286): Sucrose utilization regulator ScrR, LacI family.
- scrA-scrB-scrO-scrC. Site: ATGTGGTATCGATACCATGT at -45 (score 6.7). Genes: scrA (RSp1285): PTS system, sucrose-specific IIBC component (EC 2.7.1.69); scrB (RSp1284): Sucrose-6-phosphate hydrolase (EC 3.2.1.26); scrO (RS05328): Predicted sucrose-specific porin; scrC (RS05327): PTS system, sucrose-specific IIA component and PEP phosphotransferas (EC 2.7.1.69).
